A compound

[Properties]
Formula: C6H13O9P
Exact mass: 260.0297
Mol weight: 260.14

[Reactions]
UDP-glucose + H2O <=> UMP + this compound (R00287, EC 3.6.1.45, 3.6.1.9)
UTP + this compound <=> Diphosphate + UDP-glucose (R00289, EC 2.7.7.64, 2.7.7.9)
this compound + H2O <=> D-Glucose + Orthophosphate (R00304, EC 3.1.3.10)
this compound + Riboflavin <=> D-Glucose + FMN (R00550, EC 2.7.1.42)
Sucrose + Orthophosphate <=> D-Fructose + this compound (R00803, EC 2.4.1.7)
this compound + H2O <=> alpha-D-Glucose + Orthophosphate (R00947, EC 3.1.3.10)
ATP + this compound <=> Diphosphate + ADP-glucose (R00948, EC 2.7.7.27)
ATP + this compound <=> ADP + alpha-D-Glucose 1,6-bisphosphate (R00949, EC 2.7.1.10)
ADP-glucose + H2O <=> AMP + this compound (R00951, EC 3.6.1.21)
Cellobiose + Orthophosphate <=> this compound + D-Glucose (R00952, EC 2.4.1.20)
Laminaribiose + Orthophosphate <=> D-Glucose + this compound (R00953, EC 2.4.1.31)
GTP + this compound <=> Diphosphate + GDP-glucose (R00954, EC 2.7.7.34)
UDP-glucose + alpha-D-Galactose 1-phosphate <=> this compound + UDP-alpha-D-galactose (R00955, EC 2.7.7.12)
CTP + this compound <=> Diphosphate + CDP-glucose (R00956, EC 2.7.7.33)
2 this compound + H2O <=> Maltose + 2 Orthophosphate (R00957, EC 2.4.1.139)
this compound <=> alpha-D-Glucose 6-phosphate (R00959, EC 5.4.2.2, 5.4.2.5)
2 this compound <=> alpha-D-Glucose 1,6-bisphosphate + D-Glucose (R00960, EC 2.7.1.41)
GDP-glucose + H2O <=> GMP + this compound (R01233, EC 3.6.1.-)
3-Phospho-D-glyceroyl phosphate + this compound <=> 3-Phospho-D-glycerate + alpha-D-Glucose 1,6-bisphosphate (R01660, EC 2.7.1.106)
Amylose + Orthophosphate <=> Amylose + this compound (R01821, EC 2.4.1.1)
Starch + Orthophosphate <=> Amylose + this compound (R02111, EC 2.4.1.1)
dTTP + this compound <=> Diphosphate + dTDP-glucose (R02328, EC 2.7.7.24)
Cellulose + Orthophosphate <=> Cellulose + this compound (R02888, EC 2.4.1.49)
1,3-beta-D-Glucan + Orthophosphate <=> 1,3-beta-D-Glucan + this compound (R03116, EC 2.4.1.30, 2.4.1.97)
6-(D-Glucose-1-phospho)-D-mannosylglycoprotein + H2O <=> this compound + D-Mannosylglycoprotein (R04180, EC 3.1.4.51)
this compound + Nucleoside triphosphate + Amino group donor + Activated methyl group <=> NDP-N-methyl-L-glucosamine + Orthophosphate (R05512)
1,3-beta-D-Glucan(n) + Orthophosphate <=> 1,3-beta-D-Glucan(n-1) + this compound (R06018, EC 2.4.1.30, 2.4.1.97)
1,4-beta-D-Glucan(n) + Orthophosphate <=> 1,4-beta-D-Glucan(n-1) + this compound (R06022, EC 2.4.1.49)
Sucrose + Orthophosphate <=> D-Fructose + this compound (R06034, EC 2.4.1.7)
1,4-alpha-D-Glucan(n) + Orthophosphate <=> 1,4-alpha-D-Glucan(n-1) + this compound (R06050, EC 2.4.1.1)
Cellobiose + Orthophosphate <=> this compound + D-Glucose (R06056, EC 2.4.1.20)
Laminaribiose + Orthophosphate <=> D-Glucose + this compound (R06058, EC 2.4.1.31)
2 this compound <=> Maltose + 2 Orthophosphate (R06061, EC 2.4.1.139)
Starch + Orthophosphate <=> 1,4-alpha-D-Glucan + this compound (R06185, EC 2.4.1.1)
alpha,alpha-Trehalose + Orthophosphate <=> alpha-D-Glucose + this compound (R07265, EC 2.4.1.231)
Phosphoramidate + D-Glucose <=> this compound + Ammonia (R08514, EC 2.7.1.62)
ADP + this compound <=> Orthophosphate + ADP-glucose (R08515, EC 2.7.7.36)
this compound <=> D-Glucose 6-phosphate (R08639, EC 5.4.2.2, 5.4.2.5)
GDP-glucose + Orthophosphate <=> this compound + GDP (R09752, EC 2.7.7.78)
Cellobionate + Orthophosphate <=> this compound + D-Gluconic acid (R10832, EC 2.4.1.321)
Sucrose 6'-phosphate + Orthophosphate <=> this compound + beta-D-Fructose 6-phosphate (R10987, EC 2.4.1.329)
1,2-beta-D-Glucan(n) + (n-2) Orthophosphate <=> Sophorose + (n-2) this compound (R11128, EC 2.4.1.333)
ADP-glucose + this compound <=> ADP + alpha-Maltose 1-phosphate (R11530, EC 2.4.1.342)
2-O-(alpha-D-Glucopyranosyl)-D-glycerate + Orthophosphate <=> this compound + D-Glycerate (R11959, EC 2.4.1.352)
2-O-(alpha-D-Glucopyranosyl)glycerol + Orthophosphate <=> this compound + Glycerol (R12243, EC 2.4.1.359)
GDP-glucose + D-Mannose 1-phosphate <=> this compound + GDP-mannose (R12607, EC 2.7.7.69)
beta-D-Glucosyl-(1->4)-D-galactose + Orthophosphate <=> this compound + D-Galactose (R12979, EC 2.4.1.388)
Solabiose + Orthophosphate <=> D-Galactose + this compound (R13002, EC 2.4.1.389)
3-O-beta-D-Glucosyl-beta-D-glucuronoside + Orthophosphate <=> beta-D-Glucuronoside + this compound (R13125, EC 2.4.1.392)

[Pathways]
Glycolysis / Gluconeogenesis (map00010)
Pentose and glucuronate interconversions (map00040)
Galactose metabolism (map00052)
Starch and sucrose metabolism (map00500)
Amino sugar and nucleotide sugar metabolism (map00520)
Streptomycin biosynthesis (map00521)
Polyketide sugar unit biosynthesis (map00523)
Acarbose and validamycin biosynthesis (map00525)
O-Antigen nucleotide sugar biosynthesis (map00541)
Glycerolipid metabolism (map00561)
Sulfoquinovose metabolism (map00566)
Biosynthesis of plant secondary metabolites (map01060)
Metabolic pathways (map01100)
Biosynthesis of secondary metabolites (map01110)
Microbial metabolism in diverse environments (map01120)
Biosynthesis of cofactors (map01240)
Biosynthesis of nucleotide sugars (map01250)
Glucagon signaling pathway (map04922)

[Modules]
Ascorbate biosynthesis, animals, glucose-1P => ascorbate (M00129)
UDP-Glc biosynthesis, Glc => UDP-Glc (M00549)
Trehalose biosynthesis, D-glucose-1P => trehalose (M00565)
Galactose degradation, Leloir pathway, galactose => alpha-D-glucose-1P (M00632)
dTDP-L-Rha biosynthesis, Glc-1P => dTDP-L-Rha (M00793)
Glycogen biosynthesis, glucose-1P => glycogen/starch (M00854)
Glycogen degradation, glycogen => glucose-6P (M00855)
dTDP-6-deoxy-L-Tal biosynthesis, Glc-1P => dTDP-6-deoxy-L-Tal (M01022)
dTDP-D-Fuc3NAc biosynthesis, Glc-1P => dTDP-D-Fuc3NAc (M01023)
dTDP-Qui3NAc biosynthesis, Glc-1P => dTDP-Qui3NAc (M01024)
dTDP-D-Fuc4NAc biosynthesis, Glc-1P => dTDP-D-Fuc4NAc (M01025)
dTDP-Qui4NAc biosynthesis, Glc-1P => dTDP-Qui4NAc (M01026)
dTDP-D-Fucf biosynthesis, Glc-1P => dTDP-D-Fucf (M01027)
CDP-Tyv biosynthesis, Glc-1P => CDP-Par => CDP-Tyv (M01029)
CDP-Abe biosynthesis, Glc-1P => CDP-Abe (M01030)
CDP-Asc biosynthesis, Glc-1P => CDP-Asc (M01031)
Sulfoquinovosyldiacylglycerol (SQDG) biosynthesis, glucose-1P => SQDG (M01048)

[Networks]
Glycogen metabolism (nt06017)

The compound described above: D-Glucose 1-phosphate
KEGG compound C00103
Also called: alpha-D-Glucose 1-phosphate; Cori ester; D-Glucose alpha-1-phosphate

[Cross-references]
CAS: 59-56-3
PubChem: 3403
ChEBI: 29042
KNApSAcK: C00007482
PDB-CCD: G1P[PDBj]
J-GLOBAL: J40.065C
